A drug

## Properties
Formula: C85H138N26O25
Exact mass: 1923.0326
Mol weight: 1924.16
Type: Peptide Modified peptide
Sequence: GVRAKAGVRN XFKSESY

## Efficacy
Antineoplastic

## Targets
SORT1

## Pathways of the targets
Lysosome (hsa04142)
Neurotrophin signaling pathway (hsa04722)
Cholesterol metabolism (hsa04979)

Name of this drug: Zendusortide (USAN/INN)
KEGG drug D12581

## Classification
Target-based classification of drugs > Not elsewhere classified > Cellular process > Membrane trafficking > SORT1

## Cross-references
CAS: 2098662-44-1
PubChem: 497620994
